Relations of Homo sapiens XIAP in PhosphoSitePlus, through Pathway Commons

XIAP has its phosphorylation controlled by AKT1 [PMID 14645242, 17537996, 23749209, 26314849, 28977846, 30867140 and 3 more]; AKT2 [PMID 14645242, 17537996, 23749209, 26314849, 28977846, 30867140 and 3 more]; CDK1 [PMID 23749302, 27927753]; GSK3B [PMID 25159151, 27251275, 29678905]; IKBKE [PMID 22072751, 24275569]; PRKCE [PMID 14645242, 17537996, 23749209, 26314849, 28977846, 30867140 and 3 more]; TBK1 [PMID 22072751, 24275569].